CCDC124: pathway-derived functional interactions
Reactome functional interaction network. Organism: Homo sapiens.

CCDC124 is acted on by [expression control] CTCF, MYC, NR3C1, RAD21, SMC3, YY1.